Pathway figure: Recent Progress in Interferon Therapy for Myeloid Malignancies
Paper: Recent Progress in Interferon Therapy for Myeloid Malignancies. Fiona M. Healy, et al. Front Oncol. 2021;11:769628. PMC8586418, F1
Candidate Homo sapiens genes, from OCR of the figure and alias matching: JAK1, TYK2, STAT1, STAT2, IRF9, FAS, TNF, TRAF2, TBK1, CGAS, IRF3, IRF7

Caption: Type I Interferon Signalling Pathways. Type I IFNs bind the IFNAR1/IFNAR2 receptors, causing heterodimerization and TYK2 and JAK1 activation, initiating STAT1/STAT2 heterodimerization and phosphorylation. Following IRF-9-mediated translocation of this heterodimer to the nucleus, it binds interferon-stimulated response elements (ISREs), resulting in transcription of interferon-stimulated genes (ISGs). Resulting proteins include death receptor ligands (including TRAIL and Fas), which bind their respective receptors. Apoptosis is induced, either directly, or indirectly via NF-κβ signalling. These pathways also synergize with TNF-α pathway, increasing apoptosis. The STING pathway, initiated by detection of circulating tumour DNA, can mediate production of Type I IFNs or induce apoptosis, through canonical and non-canonical pathways following TBK1 activation. This includes its role in positive feedback loops involving IRF7, further increasing Type I IFN production.
